Vsir (MGI:MGI:1921298)
GO-CAM causal activity model. Organism: Mus musculus.

Annotated activities:
- Vsir acts causally upstream of or within negative regulation of CD4-positive, alpha-beta T cell proliferation [PMID 21383057]
- Vsir acts causally upstream of or within positive regulation of stem cell differentiation [PMID 22751012]
- Vsir acts causally upstream of or within positive regulation of BMP signaling pathway [PMID 20042595]
- Vsir acts causally upstream of or within negative regulation of T cell cytokine production [PMID 21383057]
- Vsir acts causally upstream of or within BMP signaling pathway (occurs in embryonic stem cell) [PMID 22751012]
- Vsir acts causally upstream of or within stem cell differentiation (results in acquisition of features of stem cell) [PMID 20042595]
- Vsir has protein binding; input Bmp4; occurs in embryonic stem cell [PMID 22751012]
- Vsir has protein binding [PMID 20042595]
Other statements:
- Vsir (located in external side of plasma membrane (part of CD4-positive, alpha-beta memory T cell; part of lymphatic system)) [PMID 21383057]
- Vsir (located in external side of plasma membrane (part of F4/80-positive adipose macrophage)) [PMID 21768399]
- Vsir (located in external side of plasma membrane (part of T cell)) [PMID 21768399]
- Vsir (located in external side of plasma membrane (part of dendritic cell)) [PMID 21768399]
- Vsir (located in external side of plasma membrane (part of lymphatic system; part of naive thymus-derived CD4-positive, alpha-beta T cell)) [PMID 21383057]
- Vsir (located in external side of plasma membrane (part of neutrophil)) [PMID 21768399]
- Vsir (located in external side of plasma membrane (part of stem cell)) [PMID 20042595]
- Vsir (located in plasma membrane (part of stem cell)) [PMID 20042595]